GW833972A
Mus musculus, Comparative Toxicogenomics Database, MeSH C533061

Interactions in context:
- GW833972A binds to and results in increased activity of CNR2 protein (PMID 27194477)

Effects on cell and tissue processes:
- [GW833972A binds to and results in increased activity of CNR2 protein] inhibits the reaction [Colforsin results in increased activation of adenylate cyclase activity], in HEK293 Cells (PMID 27194477)
- [GW833972A binds to and results in increased activity of CNR2 protein] inhibits the reaction [[Colforsin results in increased activation of adenylate cyclase activity] which results in increased abundance of Cyclic AMP], in HEK293 Cells (PMID 27194477)
- [GW833972A binds to and results in increased activity of CNR2 protein] which results in increased adenylate cyclase-inhibiting G protein-coupled acetylcholine receptor signaling pathway, in HEK293 Cells (PMID 27194477)
- GW833972A results in increased positive regulation of G protein-coupled receptor internalization, in HEK293 Cells (PMID 27194477)
- [GW833972A results in increased positive regulation of G protein-coupled receptor internalization] which results in increased uptake of CNR2 protein, in HEK293 Cells (PMID 27194477)
